Organism: Methylorubrum extorquens (strain PA1) (Methylobacterium extorquens)

Member: Acyl carrier protein, gene acpP (Mext_0558), UniProt A9W067
  Location: Cytoplasm
  Function: Carrier of the growing fatty acid chain in fatty acid biosynthesis.
  Evidence for the pathway: by sequence model

Pathway: fatty acid biosynthesis (lipid metabolism) in Methylorubrum extorquens (strain PA1) (Methylobacterium extorquens).
